Organisms with evidence: not recorded in this copy
Source: MetaCyc

Steps:
1. uracil + O-acetyl-L-serine => H+ + L-willardiine + acetate (EC 2.5.1.53)
   enzyme: willardiine synthase, gene not recorded; cofactors: pyridoxal 5'-phosphate; inhibited by L-isowillardiine, uracil, L-willardiine, potassium cyanide, pyridoxal 5'-phosphate, hydroxylamine, tris-hydrochloride, p-chloromercuribenzoate
2. O-acetyl-L-serine + uracil => H+ + L-isowillardiine + acetate (EC 2.5.1.53)
   enzyme: isowillardiine synthase, gene not recorded; cofactors: pyridoxal 5'-phosphate; inhibited by hydroxylamine, pyridoxal 5'-phosphate, p-chloromercuribenzoate, L-isowillardiine, tris-hydrochloride, uracil, L-willardiine, potassium cyanide

The pathway described above is: willardiine and isowillardiine biosynthesis

Identifier: PWY-5021
Pathway class: Non-Protein Amino Acid Biosynthesis
Expected taxonomic range: fabids
Expected taxonomic range: Fabaceae
